# BAX mutation
KEGG variant 581v1, Homo sapiens
Type: Loss of function
Gene: BAX  BCL2 associated X, apoptosis regulator

[Variations]
mutation E41Gfs; ClinVar: 9511; dbSNP: rs398122840
mutation E41Rfs; ClinVar: 9512; dbSNP: rs398122841

[Networks]
Apoptosis (cancer) (nt06231)
Colorectal cancer (nt06260)
Apoptosis (nt06524)

[Diseases]
Colorectal cancer (H00020)

[References]
Rampino N et al. Somatic frameshift mutations in the BAX gene in colon cancers of the microsatellite mutator phenotype. Science 275:967-9 (1997) PMID:9020077
